Equation: N(pros)-phospho-L-histidyl-[protein] + N-acetyl-D-glucosamine(out) = N-acetyl-D-glucosamine 6-phosphate(in) + L-histidyl-[protein]
Left side:
- N(pros)-phospho-L-histidyl-[protein]: GENERIC:9746; reactive part N(pros)-phospho-L-histidine residue (CHEBI:64837)
- N-acetyl-D-glucosamine (outside): CHEBI:506227; formula C8H15NO6, charge 0; SMILES CC(=O)N[C@H]1C(O)O[C@H](CO)[C@@H](O)[C@@H]1O
Right side:
- N-acetyl-D-glucosamine 6-phosphate [N-acetyl-D-glucosamine 6-phosphate(2−)] (inside): CHEBI:57513; formula C8H14NO9P, charge -2; SMILES CC(=O)N[C@H]1C(O)O[C@H](COP(=O)([O-])[O-])[C@@H](O)[C@@H]1O
- L-histidyl-[protein]: GENERIC:9745; reactive part L-histidine residue (CHEBI:29979)
Reaction SMILES (left to right): *N[C@@H](CC1=CN=CN1P(=O)([O-])[O-])C(*)=O.CC(=O)N[C@H]1C(O)O[C@H](CO)[C@@H](O)[C@@H]1O>>CC(=O)N[C@H]1C(O)O[C@H](COP(=O)([O-])[O-])[C@@H](O)[C@@H]1O.*N[C@@H](CC1=CNC=N1)C(*)=O
Status: approved, transport across a membrane, chemically balanced.

Enzymes curated in Swiss-Prot (4 proteins, 4 organisms):
- Escherichia coli (strain K12): nagE (P09323; experimental; PMID:4919472)
- Streptomyces coelicolor (strain ATCC BAA-471 / A3(2) / M145): nagF (Q9S2H6; experimental; PMID:20487300)
- Bacillus subtilis (strain 168): nagP (O34521; curator inference; PMID:23667565)
- Klebsiella pneumoniae: nagE (P45604; by similarity)

Literature: PMID:3056518, PMID:4919472, PMID:19617367, PMID:284790

Enzyme classification: EC 2.7.1.193, protein-N(pi)-phosphohistidine--N-acetyl-D-glucosamine phosphotransferase
Gene Ontology function: GO:0022880 protein-N(PI)-phosphohistidine-N-acetylglucosamine phosphotransferase system transporter activity
Cross-references: EcoCyc TRANS-RXN-167; MetaCyc TRANS-RXN-167; KEGG R05199
Rhea entry RHEA:49240.
